Reactions with no subsystem in Acinetobacter baumannii ATCC 17978 (part 7 of 9)
Subsystem of iACB23LX: Novel high-quality model of A. baumannii ATCC 17978 (BioModels MODEL2309120001), a genome-scale metabolic model of Acinetobacter baumannii ATCC 17978. It holds 1331 reactions and 608 genes.

881. N-Acetyl-D-glucosamine(anhydrous)N-Acetylmuramyl-tetrapeptide amidase (periplasm)
   N-Acetyl-D-glucosamine(anhydrous)N-Acetylmuramyl-tetrapeptide + H2O => L-alanine-D-glutamate-meso-2,6-diaminoheptanedioate-D-alanine + N-Acetyl-D-glucosamine(anhydrous)N-Acetylmuramic acid  (periplasm)

882. Tetrapeptide (LalaDgluMdapDala) transport via ABC system (periplasm)
   L-alanine-D-glutamate-meso-2,6-diaminoheptanedioate-D-alanine [periplasm] + ATP [cytosol] + H2O [cytosol] => L-alanine-D-glutamate-meso-2,6-diaminoheptanedioate-D-alanine [cytosol] + ADP [cytosol] + H+ [cytosol] + Phosphate [cytosol]
   Genes: YP_001084090.1 or YP_001084091.1 or YP_001084092.1 or YP_001084638.1 or YP_001084642.1 or (YP_001084091.1 and YP_001084095.1)

883. UDP-N-acetylmuramate:L-alanyl-gamma-D-glutamyl-meso-diaminopimelate-D-alanine ligase
   L-alanine-D-glutamate-meso-2,6-diaminoheptanedioate-D-alanine + ATP + UDP-N-acetylmuramate => ADP + H+ + Phosphate + UDP-N-acetylmuramoyl-L-alanyl-D-gamma-glutamyl-meso-2,6-diaminopimelate-D-alanine  (cytosol)
   Genes: YP_001085971.1

884. UDP-N-acetylmuramoyl-L-alanyl-D-gamma-glutamyl-meso-2,6-diaminopimelate-D-alanine L,D-carboxypeptidase
   H2O + UDP-N-acetylmuramoyl-L-alanyl-D-gamma-glutamyl-meso-2,6-diaminopimelate-D-alanine => D-Alanine + UDP-N-acetylmuramoyl-L-alanyl-D-gamma-glutamyl-meso-2,6-diaminopimelate  (cytosol)

885. GlcNAc-anhMurNAc tetrapeptide transport in via proton symport (periplasm)
   N-Acetyl-D-glucosamine(anhydrous)N-Acetylmuramyl-tetrapeptide [periplasm] + H+ [periplasm] => N-Acetyl-D-glucosamine(anhydrous)N-Acetylmuramyl-tetrapeptide [cytosol] + H+ [cytosol]
   Genes: YP_001085447.1 or YP_001085769.1

886. N-Acetyl-D-glucosamine(anhydrous)N-Acetylmuramyl-tetrapeptide amidase
   N-Acetyl-D-glucosamine(anhydrous)N-Acetylmuramyl-tetrapeptide + H2O => L-alanine-D-glutamate-meso-2,6-diaminoheptanedioate-D-alanine + N-Acetyl-D-glucosamine(anhydrous)N-Acetylmuramic acid  (cytosol)
   Genes: YP_001083142.1

887. N-Acetyl-D-glucosamine(anhydrous)N-Acetylmuramyl-tetrapeptide beta -1,4-N-acetylglucosaminidase
   N-Acetyl-D-glucosamine(anhydrous)N-Acetylmuramyl-tetrapeptide + H2O => N-Acetyl-D-glucosamine + 1,6-anhydrous-N-Acetylmuramyl-tetrapeptide  (cytosol)

888. Anhydrous-N-Acetylmuramyl-tetrapeptide amidase
   1,6-anhydrous-N-Acetylmuramyl-tetrapeptide + H2O => L-alanine-D-glutamate-meso-2,6-diaminoheptanedioate-D-alanine + 1,6-anhydrous-N-Acetylmuramate  (cytosol)
   Genes: YP_001083142.1

889. Murein lytic transglycosylase (murein4p4p) (periplasm)
   Two linked disacharide tetrapeptide murein units (uncrosslinked, middle of chain) => 2 N-Acetyl-D-glucosamine(anhydrous)N-Acetylmuramyl-tetrapeptide  (periplasm)
   Genes: YP_001083261.1 or YP_001084089.1 or YP_001085340.1 or YP_001085548.1 or YP_001085672.1 or YP_001085675.1 or YP_001086026.1

890. Murein D,D-endopeptidase (murein5px4p) (periplasm)
   H2O + Two disacharide linked murein units, pentapeptide crosslinked tetrapeptide (A2pm->D-ala) (middle of chain) => Two linked disacharide pentapeptide and tetrapeptide murein units (uncrosslinked, middle of chain)  (periplasm)
   Genes: YP_001083314.1 or YP_001085388.1 or YP_001086320.1

891. Murein D,D-carboxypeptidase (murein5p4p) (periplasm), EC 3.4.16.4
   H2O + Two linked disacharide pentapeptide and tetrapeptide murein units (uncrosslinked, middle of chain) => D-Alanine + Two linked disacharide tetrapeptide murein units (uncrosslinked, middle of chain)  (periplasm)
   Genes: YP_001085388.1 or YP_001085455.1

892. Murein crosslinking transpeptidase 1B:(A2pm->A2pm) (periplasm)
   Two linked disacharide pentapeptide murein units (uncrosslinked, middle of chain) => D-Alanyl-D-alanine + Two disacharide linked murein units, pentapeptide corsslinked tripeptide (A2pm->A2pm) (middle of chain)  (periplasm)
   Genes: YP_001085309.1 or YP_001086191.1

893. D-alanyl-D-alanine (DalaDala) transport via ABC system (periplasm)
   D-Alanyl-D-alanine [periplasm] + ATP [cytosol] + H2O [cytosol] => ADP [cytosol] + D-Alanyl-D-alanine [cytosol] + H+ [cytosol] + Phosphate [cytosol]
   Genes: YP_001084637.1 or YP_001084638.1 or YP_001085397.1 or (YP_001084637.1 and YP_001085397.1)

894. Murein L,D-endopeptidase (murein5px3p) (periplasm)
   H2O + Two disacharide linked murein units, pentapeptide corsslinked tripeptide (A2pm->A2pm) (middle of chain) => Two linked disacharide pentapeptide and tripeptide murein units (uncrosslinked, middle of chain)  (periplasm)
   Genes: YP_001085272.1 or YP_001085452.1 or YP_001085490.1 or YP_001085627.1 or YP_001086320.1

895. Murein D,D-carboxypeptidase (murein5p3p) (periplasm), EC 3.4.16.4
   H2O + Two linked disacharide pentapeptide and tripeptide murein units (uncrosslinked, middle of chain) => D-Alanine + Two linked disacharide tetrapeptide and tripeptide murein units (uncrosslinked, middle of chain)  (periplasm)
   Genes: YP_001085388.1 or YP_001085455.1

896. Murein D,D-carboxypeptidase (murein5p5p) (periplasm), EC 3.4.16.4
   H2O + Two linked disacharide pentapeptide murein units (uncrosslinked, middle of chain) => D-Alanine + Two linked disacharide pentapeptide and tetrapeptide murein units (uncrosslinked, middle of chain)  (periplasm)
   Genes: YP_001085388.1 or YP_001085455.1

897. Murein polymerizing transglycosylase 2 (three linked units)
   Two linked disacharide pentapeptide murein units (uncrosslinked, middle of chain) [periplasm] + Undecaprenyl-diphospho-N-acetylmuramoyl-(N-acetylglucosamine)-L-ala-D-glu-meso-2,6-diaminopimeloyl-D-ala-D-ala [cytosol] + 2 H+ [cytosol] => Three linked disacharide pentapeptide murein units (uncrosslinked, middle of chain) [periplasm] + Undecaprenyl diphosphate [cytosol]
   Genes: YP_001083143.1 or YP_001086191.1 or (YP_001083143.1 and YP_001083323.1) or (YP_001083143.1 and YP_001086191.1) or (YP_001083143.1 and YP_001083323.1 and YP_001084023.1) or (YP_001083143.1 and YP_001083323.1 and YP_001085309.1) or (YP_001083143.1 and YP_001083323.1 and YP_001086191.1)

898. Murein crosslinking transpeptidase 1A:(A2pm->D-ala) (periplasm)
   Three linked disacharide pentapeptide murein units (uncrosslinked, middle of chain) => 2 D-Alanine + Three disacharide linked murein units (pentapeptide crosslinked tetrapeptide (A2pm->D-ala) tetrapeptide corsslinked tetrapeptide (A2pm->D-ala)) (middle of chain)  (periplasm)
   Genes: YP_001084054.1 or YP_001085309.1 or YP_001086191.1 or YP_001086199.1 or (YP_001086191.1 and YP_001086199.1)

899. Murein D,D-carboxypeptidase (murein5px4px4p) (periplasm), EC 3.4.16.4
   H2O + Three disacharide linked murein units (pentapeptide crosslinked tetrapeptide (A2pm->D-ala) tetrapeptide corsslinked tetrapeptide (A2pm->D-ala)) (middle of chain) => D-Alanine + Three disacharide linked murein units (tetrapeptide crosslinked tetrapeptide (A2pm->D-ala) & tetrapeptide corsslinked tetrapeptide (A2pm->D-ala)) (middle of chain)  (periplasm)
   Genes: YP_001085388.1 or YP_001085455.1

900. Murein D,D-endopeptidase (murein4px4px4p) (periplasm)
   H2O + Three disacharide linked murein units (tetrapeptide crosslinked tetrapeptide (A2pm->D-ala) & tetrapeptide corsslinked tetrapeptide (A2pm->D-ala)) (middle of chain) => Three disacharide linked murein units (tetrapeptide crosslinked tetrapeptide (A2pm->D-ala), one uncrosslinked tetrapaptide) (middle of chain)  (periplasm)
   Genes: YP_001083314.1 or YP_001085388.1 or YP_001086320.1

901. Murein lytic transglycosylase (murein4px4p4p) (periplasm)
   Three disacharide linked murein units (tetrapeptide crosslinked tetrapeptide (A2pm->D-ala), one uncrosslinked tetrapaptide) (middle of chain) => N-Acetyl-D-glucosamine(anhydrous)N-Acetylmuramyl-tetrapeptide + Two disacharide linked murein units, tetrapeptide corsslinked tetrapeptide (A2pm->D-ala) (middle of chain)  (periplasm)
   Genes: YP_001083261.1 or YP_001084089.1 or YP_001085340.1 or YP_001085548.1 or YP_001085672.1 or YP_001085675.1 or YP_001086026.1

902. Methanesulfonate transport via ABC system
   ATP [cytosol] + H2O [cytosol] + Methanesulfonate [extracellular space] => ADP [cytosol] + H+ [cytosol] + Methanesulfonate [cytosol] + Phosphate [cytosol]
   Genes: YP_001084316.1

903. Methanesulfonate transport via diffusion (extracellular to periplasm)
   Methanesulfonate [extracellular space] <=> Methanesulfonate [periplasm]
   Genes: YP_001083918.1 or YP_001084067.1

904. Methanesulfonate transport via ABC system (periplasm)
   ATP [cytosol] + H2O [cytosol] + Methanesulfonate [periplasm] => ADP [cytosol] + H+ [cytosol] + Methanesulfonate [cytosol] + Phosphate [cytosol]
   Genes: YP_001084315.1 or YP_001084316.1 or YP_001085102.1

905. Muconate cycloisomerase, EC 5.5.1.1
   Cis,cis-Muconate + H+ <=> Mucolactone  (cytosol)
   Genes: YP_001084872.1

906. Mucolactone isomerase, EC 5.3.3.4
   Mucolactone <=> 5-Oxo-4,5-dihydrofuran-2-acetate  (cytosol)
   Genes: YP_001084873.1

907. N-acetylornithine deacetylase
   N-Acetyl-L-glutamate 5-semialdehyde + H2O => Acetate + L-Glutamate 5-semialdehyde  (cytosol)

908. Nicotinic acid transport via diffusion (extracellular to periplasm)
   Nicotinate [extracellular space] <=> Nicotinate [periplasm]

909. Nicotinic acid transport via proton symport  periplasm
   H+ [periplasm] + Nicotinate [periplasm] => H+ [cytosol] + Nicotinate [cytosol]
   Genes: YP_001084002.1

910. NADH dehydrogenase (ubiquinone-8 )
   H+ + NADH + Ubiquinone-8 => NAD+ + Ubiquinol-8  (cytosol)
   Genes: YP_001083879.1 or YP_001084738.1 or YP_001085786.1 or YP_001086249.1 or (YP_001083794.1 and YP_001083795.1 and YP_001083796.2 and YP_001083797.1 and YP_001083798.1 and YP_001083799.1 and YP_001083800.1 and YP_001083801.1 and YP_001083802.1 and YP_001083803.1 and YP_001083804.1 and YP_001083805.1 and YP_001083806.1 and YP_001084855.1) or (YP_001083794.1 and YP_001083795.1 and YP_001083796.2 and YP_001083797.1 and YP_001083798.1 and YP_001083799.1 and YP_001083800.1 and YP_001083801.1 and YP_001083802.1 and YP_001083803.1 and YP_001083804.1 and YP_001083805.1 and YP_001083806.1 and YP_001085500.1)

911. NADH hydratase
   H2O + NADH + 2 H+ => (R)-NADHX  (cytosol)
   Genes: none (spontaneous)

912. NADHX epimerase
   Adenosine 5'-(3-{5-[(2S)-5-carbamoyl-2-hydroxy-3,4-dihydropyridin-1-yl]-5-deoxy-?-D-ribofuranosyl} dihydrogen diphosphate) <=> (R)-NADHX  (cytosol)
   Genes: YP_001084542.1

913. NADH peroxidase, EC 1.11.1.1
   Hydrogen peroxide + H+ + NADH => 2 H2O + NAD+  (cytosol)
   Genes: YP_001084232.1 or (YP_001084232.1 and YP_001084237.1)

914. NADHX dehydratase
   ADP + Adenosine 5'-(3-{5-[(2S)-5-carbamoyl-2-hydroxy-3,4-dihydropyridin-1-yl]-5-deoxy-?-D-ribofuranosyl} dihydrogen diphosphate) => AMP + 3 H+ + NADH + Phosphate  (cytosol)
   Genes: YP_001084542.1

915. NADPH hydratase
   H2O + NADPH + 4 H+ => (R)-NADPHX  (cytosol)
   Genes: none (spontaneous)

916. NADPHX epimerase
   (R)-NADPHX <=> (S)-NADPHX  (cytosol)
   Genes: YP_001084542.1

917. NADPHX dehydratase
   ADP + (S)-NADPHX => AMP + 5 H+ + NADPH + Phosphate  (cytosol)
   Genes: YP_001084542.1

918. NADPH Quinone Reductase (Ubiquinone-8)
   H+ + NADPH + Ubiquinone-8 => NADP+ + Ubiquinol-8  (cytosol)
   Genes: YP_001085786.1 or YP_001086147.1

919. NAabc
   ATP [cytosol] + H2O [cytosol] + Sodium [extracellular space] => ADP [cytosol] + H+ [cytosol] + Sodium [cytosol] + Phosphate [cytosol]
   Genes: YP_001084700.1

920. Sodium proton antiporter  HNA is 11
   H+ [extracellular space] + Sodium [cytosol] => H+ [cytosol] + Sodium [extracellular space]
   Genes: YP_001083363.1 or YP_001083402.1

921. Sodium transport out via proton antiport (cytoplasm to periplasm)
   H+ [periplasm] + Sodium [cytosol] => H+ [cytosol] + Sodium [periplasm]
   Genes: YP_001086145.1

922. Sodium transport via diffusion (extracellular to periplasm)
   Sodium [extracellular space] <=> Sodium [periplasm]
   Genes: YP_001083918.1 or YP_001084067.1

923. Ammomnium proton dissociation
   H+ + Ammonia <=> Ammonium  (cytosol)
   Genes: none (spontaneous)

924. NH4OH dissociation
   Ammonium hydroxide <=> H2O + Ammonium  (cytosol)

925. Ammonia reversible transport
   Ammonium [extracellular space] <=> Ammonium [cytosol]
   Genes: YP_001083296.1 or YP_001085763.1

926. Ammonia transport via diffusion (extracellular to periplasm)
   Ammonium [extracellular space] <=> Ammonium [periplasm]
   Genes: YP_001083918.1 or YP_001084067.1 (can also be spontaneous)

927. Ammonia reversible transport (periplasm)
   Ammonium [periplasm] <=> Ammonium [cytosol]
   Genes: none (spontaneous)

928. NMN transport via diffusion (extracellular to periplasm)
   NMN [extracellular space] <=> NMN [periplasm]

929. NMN permease (periplasm)
   NMN [periplasm] => NMN [cytosol]
   Genes: YP_001083976.1

930. Nitrate transport, extracellular
   Nitrate [extracellular space] <=> Nitrate [cytosol]
   Genes: YP_001084820.1 or YP_001084839.1 or YP_001084866.1 or YP_001085350.1

931. Nitrate transport via diffusion (extracellular to periplasm)
   Nitrate [extracellular space] <=> Nitrate [periplasm]
   Genes: YP_001083918.1 or YP_001084067.1

932. Nitrate transport via ABC system (periplasm), EC 3.6.3.26
   ATP [cytosol] + H2O [cytosol] + Nitrate [periplasm] => ADP [cytosol] + H+ [cytosol] + Nitrate [cytosol] + Phosphate [cytosol]
   Genes: YP_001085036.1 or (YP_001084314.1 and YP_001085036.1) or (YP_001084315.1 and YP_001085036.1) or (YP_001084316.1 and YP_001085036.1) or (YP_001084314.1 and YP_001084315.1 and YP_001085036.1) or (YP_001084314.1 and YP_001084316.1 and YP_001085036.1) or (YP_001084315.1 and YP_001084316.1 and YP_001085036.1) or (YP_001084749.1 and YP_001084750.1 and YP_001084751.1) or (YP_001084314.1 and YP_001084315.1 and YP_001084316.1 and YP_001085036.1)

933. NO transport (diffusion)
   Nitric oxide [extracellular space] <=> Nitric oxide [cytosol]

934. Nitric oxide dioxygenase, EC 1.14.12.17
   NADH + 2 Nitric oxide + 2 O2 => H+ + NAD+ + 2 Nitrate  (cytosol)
   Genes: YP_001086084.1

935. Nitric oxide dioxygenase, EC 1.14.12.17
   NADPH + 2 Nitric oxide + 2 O2 => H+ + NADP+ + 2 Nitrate  (cytosol)
   Genes: YP_001086084.1

936. 5'-nucleotidase (dIMP)
   DIMP C10H12N4O7P + H2O => Deoxyinosine + Phosphate  (cytosol)
   Genes: YP_001084796.1

937. Oxygen transport via diffusion (extracellular to periplasm)
   O2 [extracellular space] <=> O2 [periplasm]
   Genes: none (spontaneous)

938. O2 transport via diffusion (periplasm)
   O2 [periplasm] <=> O2 [cytosol]
   Genes: none (spontaneous)

939. Octanoate transport via diffusion (extracellular to periplasm)
   Octanoate (n-C8:0) [extracellular space] <=> Octanoate (n-C8:0) [periplasm]

940. Fatty-acid-CoA ligase (octanoate transport via vectoral Co-A coupling)
   ATP [cytosol] + CoA [cytosol] + H+ [periplasm] + Octanoate (n-C8:0) [periplasm] => AMP [cytosol] + H+ [cytosol] + Octanoyl-CoA (n-C8:0CoA) [cytosol] + Diphosphate [cytosol]
   Genes: YP_001084408.1

941. Acyl-CoA dehydrogenase (octanoyl-CoA), EC 1.3.99.3
   NAD+ + Octanoyl-CoA (n-C8:0CoA) <=> H+ + NADH + Trans-Oct-2-enoyl-CoA  (cytosol)
   Genes: YP_001086010.1

942. 3 hydroxyacyl Coa dehydratase   3R  3 hydroxyoctanoyl CoA
   (R)-Hydroxyoctanoyl-CoA <=> H2O + Trans-Oct-2-enoyl-CoA  (cytosol)
   Genes: YP_001084847.1

943. Fatty-acid-CoA thioesterase (octanoate)
   H2O + Octanoyl-CoA (n-C8:0CoA) => CoA + H+ + Octanoate (n-C8:0)  (cytosol)
   Genes: YP_001086089.1

944. Fatty-acid--CoA ligase (octanoate), EC 6.2.1.3
   ATP + CoA + Octanoate (n-C8:0) => AMP + Octanoyl-CoA (n-C8:0CoA) + Diphosphate  (cytosol)

945. ODH2E
   2 Oxoadipate + CoA + NAD+ => CO2 + Glutaryl-CoA mitochondria + NADH  (cytosol)
   Genes: YP_001085730.1

946. Glutaryl CoAdihydrolipoamide S succinyltransferase, EC 2.3.1.61
   S-Glutaryldihydrolipoamide + CoA <=> Dihydrolipoamide + Glutaryl-CoA mitochondria + H+  (cytosol)
   Genes: YP_001085731.1

947. Pyruvate dehydrogenase (dihydrolipoamide dehydrogenase) reversible, EC 1.8.1.4
   Dihydrolipoamide + NAD+ => H+ + Lipoamide + NADH  (cytosol)
   Genes: YP_001084731.1 or YP_001085732.1 or YP_001085959.1

948. OGDE1
   2 Oxoadipate + Lipoamide + 2 H+ => S-Glutaryldihydrolipoamide + CO2  (cytosol)
   Genes: YP_001085730.1

949. OIVD2E
   (S)-3-Methyl-2-oxopentanoate + CoA + 4 H+ + NAD+ => CO2 + 2-methylbutanoyl-CoA + NADH  (cytosol)

950. MB2CFO
   FAD + 2-methylbutanoyl-CoA => Trans-2-Methylbut-2-enoyl-CoA + FADH2 + 6 H+  (cytosol)
   Genes: YP_001083454.1 or YP_001086010.1

951. 2-oxoisovalerate dehydrogenase (acylating; 3-methyl-2-oxopentanoate), EC 1.2.1.25
   (S)-3-Methyl-2-oxopentanoate + CoA + NAD+ => 2-Methylbutanoyl-CoA + CO2 + NADH  (cytosol)

952. Acyl CoA dehydrogenase  2 methylbutnoyl CoA, EC 1.3.99.2
   2 2-Methylbutanoyl-CoA + O2 => 2 Trans-2-Methylbut-2-enoyl-CoA + 2 H2O  (cytosol)
   Genes: YP_001083454.1 or YP_001084518.1 or YP_001086010.1

953. 2-oxoisovalerate dehydrogenase (acylating; 3-methyl-2-oxopentanoate), EC 1.3.99.3
   2-Methylbutanoyl-CoA + FAD => Trans-2-Methylbut-2-enoyl-CoA + FADH2 + 2 H+  (cytosol)
   Genes: YP_001084671.1 or YP_001086015.1

954. OPET decarboxylase
   5-Carboxy-2-oxohept-3-enedioate => 2-Hydroxyhepta-2-4-dienedioate + CO2  (cytosol)

955. 2hh24dd hydratase
   2-Hydroxyhepta-2-4-dienedioate + H2O => 4-Hydroxy-2-ketopimelate + 2 H+  (cytosol)

956. 4h2kpi Lyase, EC 4.1.2.52
   4-Hydroxy-2-ketopimelate => Pyruvate + Succinic semialdehyde  (cytosol)

957. Oxalate:Formate antiporter (extracellular to periplasm)
   Oxalate [extracellular space] <=> Oxalate [periplasm]
   Genes: YP_001083918.1 or YP_001084067.1

958. Ring 1,2-phenylacetyl-CoA epoxidase (NADPH)
   H+ + NADPH + O2 + Phenylacetyl-CoA => H2O + NADP+ + Ring 1,2-epoxyphenylacetyl-CoA  (cytosol)
   Genes: (YP_001084366.1 and YP_001084370.1) or (YP_001084366.1 and YP_001084367.1 and YP_001084368.1 and YP_001084369.1 and YP_001084370.1)

959. Ring 1,2-epoxyphenylacetyl-CoA isomerase (oxepin-CoA forming)
   Ring 1,2-epoxyphenylacetyl-CoA <=> 2-oxepin-2(3H)-ylideneacetyl-CoA  (cytosol)

960. Oxepin-CoA hydrolase/ 3-oxo-5,6-dehydrosuberyl-CoA semialdehyde dehydrogenase (NADP+)
   2-oxepin-2(3H)-ylideneacetyl-CoA + 2 H2O + NADP+ => 3-oxo-5,6-dehydrosuberyl-CoA + 2 H+ + NADPH  (cytosol)
   Genes: YP_001084365.1

961. 3-oxo-5,6-dehydrosuberyl-CoA thiolase, EC 2.3.1.223
   3-oxo-5,6-dehydrosuberyl-CoA + CoA => 2,3-dehydroadipyl-CoA + Acetyl-CoA  (cytosol)

962. 2,3-dehydroadipyl-CoA hydratase, EC 4.2.1.17
   2,3-dehydroadipyl-CoA + H2O <=> (3S)-3-Hydroxyadipyl-CoA  (cytosol)

963. Phenylacetyl-CoA thioesterase
   H2O + Phenylacetyl-CoA => CoA + H+ + Phenylacetic acid  (cytosol)
   Genes: YP_001084379.1

964. Phenylacetic acid transport via sodium symport MSF
   Sodium [periplasm] + Phenylacetic acid [periplasm] <=> Sodium [cytosol] + Phenylacetic acid [cytosol]
   Genes: YP_001086291.1

965. Phenylacetic acid transport via outer membrane porin
   Phenylacetic acid [extracellular space] <=> Phenylacetic acid [periplasm]
   Genes: YP_001084139.1

966. Penicillin Amidase, EC 3.5.1.11
   H2O + Penicillin G C16H18N2O4S <=> 6 Aminopenicillanic acid + Phenylacetic acid  (periplasm)
   Genes: YP_001084880.1

967. PC2DHG
   Dihydrosirohydrochlorin + NADP+ => 2 H+ + NADPH + Sirohydrochlorin  (cytosol)
   Genes: YP_001085712.1

968. Phenethylamine transport via diffusion (extracellular to periplasm)
   Phenethylamine [extracellular space] <=> Phenethylamine [periplasm]

969. Phenyl ethylamine transport via ABC system  periplasm
   ATP [cytosol] + H2O [cytosol] + Phenethylamine [periplasm] => ADP [cytosol] + H+ [cytosol] + Phenethylamine [cytosol] + Phosphate [cytosol]
   Genes: YP_001085580.1

970. PHDCAt
   Phenol palmitic acid [extracellular space] <=> Phenol palmitic acid [cytosol]

971. FACOALPHDCA
   ATP + CoA + Phenol palmitic acid + H+ <=> AMP + Phenol palmitic coenzyme A + Diphosphate  (cytosol)

972. 1  Phenyldecanoic acid transport via diffusion  extracellular to periplasm
   10 Phenyldecanoic acid [extracellular space] => 10 Phenyldecanoic acid [periplasm]

973. Fatty acid  CoA ligase  Phenyl decanoate transport via vectoral Co A coupling
   ATP [cytosol] + CoA [cytosol] + H+ [periplasm] + 10 Phenyldecanoic acid [periplasm] + 2 H+ [cytosol] => AMP [cytosol] + Phenyl Decanoyl CoA Phe C100CoA [cytosol] + Diphosphate [cytosol]

974. Acyl CoA dehydrogenase  Phenyldecanoyl CoA
   FAD + Phenyl Decanoyl CoA Phe C100CoA <=> 2 H+ + FADH2 + Phenyl deca 2 enoyl CoA  (cytosol)
   Genes: YP_001085894.1

975. 3 hydroxyacyl Coa dehydratase   3R  3 hydroxyphenyldecanoyl CoA
   3 Hydroxyphenyldecanoyl CoA <=> H2O + Phenyl deca 2 enoyl CoA  (cytosol)
   Genes: YP_001084847.1

976. Heme ton dependend transport system  extracellular to periplasm
   H+ [periplasm] + Protoheme C34H30FeN4O4 [extracellular space] => H+ [cytosol] + Protoheme C34H30FeN4O4 [periplasm]
   Genes: YP_001085610.1 and YP_001085611.1 and YP_001085837.1

977. Protoheme transport via ABC system  periplasm to cytosol
   ATP [cytosol] + H2O [cytosol] + Protoheme C34H30FeN4O4 [periplasm] => ADP [cytosol] + H+ [cytosol] + Protoheme C34H30FeN4O4 [cytosol] + Phosphate [cytosol]

978. 9 Phenylnonanoic acid transport via diffusion  extracellular to periplasm
   9 Phenylnonanoic acid [extracellular space] => 9 Phenylnonanoic acid [periplasm]

979. Fatty acid  CoA ligase  Phenyl nonanoate transport via vectoral Co A coupling
   ATP [cytosol] + CoA [cytosol] + H+ [periplasm] + 9 Phenylnonanoic acid [periplasm] + 2 H+ [cytosol] => AMP [cytosol] + Phenyl nonanoyl CoA Phe C90CoA [cytosol] + Diphosphate [cytosol]

980. Acyl CoA dehydrogenase  Phenylnonanoyl CoA
   FAD + Phenyl nonanoyl CoA Phe C90CoA <=> 6 H+ + FADH2 + Phenyl nona 2 enoyl CoA  (cytosol)
   Genes: YP_001085894.1

981. 3 hydroxyacyl Coa dehydratase   3R  3 hydroxyphenylnonanoyl CoA
   3 Hydroxyphenylnonanoyl CoA <=> H2O + Phenyl nona 2 enoyl CoA  (cytosol)
   Genes: YP_001084847.1

982. L phenylalanine reversible transport via proton symport
   H+ [extracellular space] + L-Phenylalanine [extracellular space] => H+ [cytosol] + L-Phenylalanine [cytosol]
   Genes: (YP_001084115.1 and YP_001084985.1) or (YP_001084985.1 and YP_001085469.1) or (YP_001084985.1 and YP_001086404.1)

983. L-phenylalanine oxidoreductase (decarboxylating)
   O2 + L-Phenylalanine => CO2 + H2O + 2 Phenylacetamide  (cytosol)
   Genes: YP_001083469.1

984. Phenylalanine racemase
   L-Phenylalanine <=> D-phenylalanine  (cytosol)

985. D Amino acid dehydrogenase  phe D
   FAD + H2O + D-phenylalanine => 2 H+ + FADH2 + Ammonium + Phenylpyruvate  (cytosol)
   Genes: YP_001084107.1

986. Phenylpyruvate oxidation chemical
   O2 + Phenylpyruvate => H+ + Oxalate + Benzaldehyde  (cytosol)

987. L Phenylalanine tetrahydrobiopterinoxygen oxidoreductase  Tetrahydromonapterin
   O2 + L-Phenylalanine + Tetrahydromonapterin => Dihydromonapterin + H2O + L-Tyrosine  (cytosol)

988. Dihydromonapterin reductase
   Dihydromonapterin + H+ + NADH => NAD+ + Tetrahydromonapterin  (cytosol)
   Genes: YP_001085140.1

989. L-tyrosine transport out (periplasm)
   L-Tyrosine [cytosol] => L-Tyrosine [periplasm]
   Genes: YP_001085230.1

990. L-tyrosine reversible transport via proton symport (periplasm)
   H+ [periplasm] + L-Tyrosine [periplasm] => H+ [cytosol] + L-Tyrosine [cytosol]
   Genes: YP_001085230.1

991. L-phenylalanine transport out (periplasm)
   L-Phenylalanine [cytosol] => L-Phenylalanine [periplasm]
   Genes: YP_001085230.1

992. L-phenylalanine reversible transport via proton symport (periplasm)
   H+ [periplasm] + L-Phenylalanine [periplasm] => H+ [cytosol] + L-Phenylalanine [cytosol]
   Genes: YP_001085230.1

993. PIMEtr
   Pimelate [extracellular space] => Pimelate [cytosol]

994. Phosphate transport via ABC system, EC 3.6.3.27
   ATP [cytosol] + H2O [cytosol] + Phosphate [extracellular space] => ADP [cytosol] + H+ [cytosol] + 2 Phosphate [cytosol]
   Genes: YP_001085465.1 or (YP_001085465.1 and YP_001085468.1) or (YP_001085465.1 and YP_001085466.1 and YP_001085467.1 and YP_001085468.1)

995. Inorganic phosphate exchange, diffusion
   Phosphate [cytosol] => Phosphate [extracellular space]
   Genes: YP_001084006.1

996. Phosphate transport in/out via three Na+ symporter
   3 Sodium [extracellular space] + Phosphate [extracellular space] => 3 Sodium [cytosol] + Phosphate [cytosol]
   Genes: YP_001083643.1

997. Phosphate transport via diffusion (extracellular to periplasm)
   Phosphate [extracellular space] <=> Phosphate [periplasm]
   Genes: YP_001083918.1 or YP_001084067.1

998. Phosphate transport via ABC system (uptake, periplasm), EC 3.6.3.27
   ATP [cytosol] + H2O [cytosol] + Phosphate [periplasm] => ADP [cytosol] + H+ [cytosol] + 2 Phosphate [cytosol]
   Genes: YP_001085465.1 or (YP_001085465.1 and YP_001085468.1)

999. Inorganic diphosphatase, EC 3.6.1.1
   H2O + Diphosphate => H+ + 2 Phosphate  (cytosol)
   Genes: YP_001083279.1 or YP_001084796.1

1000. Propanal transport via diffusion (extracellular to periplasm)
   Propanal [extracellular space] <=> Propanal [periplasm]

1001. Propanal transport via channel (periplasm)
   Propanal [cytosol] <=> Propanal [periplasm]

1002. Propionate transport via diffusion
   Propionate (n-C3:0) [extracellular space] <=> Propionate (n-C3:0) [periplasm]
   Genes: YP_001083918.1 or YP_001084067.1

1003. Na+/Propionate symporter (periplasm)
   Sodium [periplasm] + Propionate (n-C3:0) [periplasm] => Sodium [cytosol] + Propionate (n-C3:0) [cytosol]

1004. Diphosphate transport in via ABC system
   ATP [cytosol] + H2O [cytosol] + Diphosphate [extracellular space] => ADP [cytosol] + H+ [cytosol] + Phosphate [cytosol] + Diphosphate [cytosol]
   Genes: YP_001085465.1

1005. Polyphosphate kinase
   ATP + Phosphate => ADP + Diphosphate  (cytosol)
   Genes: YP_001083414.1 or YP_001084024.1

1006. Polyphosphate kinase
   ATP + Diphosphate => ADP + Inorganic triphosphate  (cytosol)
   Genes: YP_001083414.1

1007. Inorganic triphosphatase, EC 3.6.1.25
   H2O + Inorganic triphosphate => H+ + Phosphate + Diphosphate  (cytosol)
   Genes: YP_001084796.1

1008. 6-pyruvoyltetrahydropterin synthase
   2-Amino-4-hydroxy-6-(erythro-1,2,3-trihydroxypropyl)dihydropteridine triphosphate <=> 6-Pyruvoyl-5,6,7,8-tetrahydropterin + Inorganic triphosphate  (cytosol)

1009. Phosphoribosylformylglycinamidine cyclo-ligase, EC 6.3.3.1
   ATP + 2-(Formamido)-N1-(5-phospho-D-ribosyl)acetamidine => ADP + 5-amino-1-(5-phospho-D-ribosyl)imidazole + Phosphate  (cytosol)
   Genes: YP_001085624.1

1010. Phosphoribosylaminoimidazole carboxylase  ATP dependent
   5-amino-1-(5-phospho-D-ribosyl)imidazole + ATP + CO2 + H2O => 5-amino-1-(5-phospho-D-ribosyl)imidazole-4-carboxylate + ADP + 3 H+ + Phosphate  (cytosol)
   Genes: YP_001085968.1 and YP_001085969.1

1011. Tripeptide Opp3 transport
   ATP [cytosol] + H2O [cytosol] + Proline-histidine-glutamine tripeptide [extracellular space] => ADP [cytosol] + H+ [cytosol] + Phosphate [cytosol] + Proline-histidine-glutamine tripeptide [cytosol]
   Genes: YP_001084640.1 and YP_001084641.1

1012. Aminopeptidase
   H2O + Proline-histidine-glutamine tripeptide => L-Glutamate + L-Histidine + L-Proline + H+  (cytosol)
   Genes: YP_001084073.1

1013. L-proline transport via ABC system
   ATP [cytosol] + H2O [cytosol] + L-Proline [extracellular space] => ADP [cytosol] + H+ [cytosol] + Phosphate [cytosol] + L-Proline [cytosol]
   Genes: YP_001083769.1 or YP_001085397.1

1014. L proline reversible transport via proton symport
   H+ [extracellular space] + L-Proline [extracellular space] => H+ [cytosol] + L-Proline [cytosol]
   Genes: YP_001083994.1 or YP_001085241.1

1015. Na+/Proline-L symporter
   Sodium [extracellular space] + L-Proline [extracellular space] => Sodium [cytosol] + L-Proline [cytosol]
   Genes: YP_001084559.1

1016. L-proline transport via diffusion (extracellular to periplasm)
   L-Proline [extracellular space] <=> L-Proline [periplasm]

1017. L-proline transport via ABC system (periplasm)
   ATP [cytosol] + H2O [cytosol] + L-Proline [periplasm] => ADP [cytosol] + H+ [cytosol] + Phosphate [cytosol] + L-Proline [cytosol]
   Genes: YP_001085397.1

1018. L-proline reversible transport via proton symport (periplasm)
   H+ [periplasm] + L-Proline [periplasm] => H+ [cytosol] + L-Proline [cytosol]
   Genes: YP_001086395.1

1019. Pentanoate transport via diffusion (extracellular to periplasm)
   Pentanoate [extracellular space] <=> Pentanoate [periplasm]
   Genes: YP_001083918.1 or YP_001084067.1

1020. Fatty-acid--CoA ligase (pentanoate / valerate transport via vectoral Co-A coupling)
   ATP [cytosol] + CoA [cytosol] + H+ [periplasm] + Pentanoate [periplasm] => AMP [cytosol] + H+ [cytosol] + Diphosphate [cytosol] + Pentanoyl-CoA [cytosol]